7-cyano-7-deazaguanine biosynthesis in Shewanella pealeana (strain ATCC 700345 / ANG-SQ1)

Class: Purine metabolism

Member: 7-cyano-7-deazaguanine synthase, gene queC (Spea_2349), UniProt A8H532, EC 6.3.4.20
  7-carboxy-7-carbaguanine + NH4(+) + 2 ATP => 7-cyano-7-carbaguanine + 2 AMP + 2 diphosphate + 2 H(+) [RHEA:27982]
  7-carboxy-7-carbaguanine + ATP + H(+) => 7-carboxyadenylyl-7-carbaguanine + diphosphate [RHEA:85175]
  7-carboxyadenylyl-7-carbaguanine + NH4(+) => 7-amido-7-carbaguanine + AMP + 2 H(+) [RHEA:85179]
  7-amido-7-carbaguanine + ATP => 7-iminomethyladenylyl-7-carbaguanine + diphosphate [RHEA:85183]
  7-iminomethyladenylyl-7-carbaguanine => 7-cyano-7-carbaguanine + AMP + H(+) [RHEA:85187]
  Cofactors: Zn(2+)
  Function: Catalyzes the ATP-dependent conversion of 7-carboxy-7-deazaguanine (CDG) to 7-cyano-7-deazaguanine (preQ(0)).
  Evidence for the pathway: by sequence model
